Data on one enzyme class from the literature (BRENDA) (part 4 of 9)
Reaction: hydrolysis of (1->3)-beta-D-glucosidic linkages in (1->3)-beta-D-glucans
Natural substrates and products in Pseudocardium sachalinense: laminarin + H2O -> ? [Dubrovskaya 2018]
Substrates and products in Pseudocardium sachalinense: 4-nitrophenyl beta-D-glucopyranoside + H2O -> 4-nitrophenol + D-glucopyranose (2% of activity compared to laminaran from Laminaria cichorioides) [Sova 2003]; carboxymethylated pachyman + H2O -> D-glucose + ? (14% of activity compared to laminaran from Laminaria cichorioides) [Sova 2003]; laminaran from Laminaria cichorioides + H2O -> D-glucose + ? (product: glucose content in products about 40%) [Sova 2003]; lichenan + H2O -> D-glucose + ? (20% of activity compared to laminaran from Laminaria cichorioides) [Sova 2003]; pachyman + H2O -> D-glucose + ? (10% of activity compared to laminaran from Laminaria cichorioides) [Sova 2003]; periodate-oxidized laminaran + H2O -> D-glucose + ? (90% of activity compared to laminaran from Laminaria cichorioides) [Sova 2003]; laminarin + H2O -> D-glucose + ? [Shchipunov 2006]; endo-1,3-beta-D-glucanases catalyze the hydrolysis of internal beta-(1,3)-O-glycosidic bonds [Dubrovskaya 2018]
Activators (+) in Pseudocardium sachalinense: NaCl (the optimal concentration is 0.01-0.3 M) [Shchipunov 2006]; monanchocidin A (activates to 364.1% activity at 0.257 mM) [Dubrovskaya 2018]; monanchomycalin B (activates to 275.5% activity at 0.278 mM) [Dubrovskaya 2018]; stimulating effects of pentacyclic guanidine alkaloids (monanchomycalin B, monanchocidin A, and normonanchocidin A) from the marine sponge Monanchora pulchra on endo-beta-1,3-D-glucanase LIV enzyme activity, compound identification by mass spectrometry [Dubrovskaya 2018]; normonanchocidin A (activates to 466.7% activity at 0.287 mM) [Dubrovskaya 2018]
Source tissue in Pseudocardium sachalinense: egg (unfertilized) [Sova 2003]
Subunits in Pseudocardium sachalinense: x * 38000, mature protein, deduced from gene sequence [Kozhemyako 2004]
Molecular weight in Pseudocardium sachalinense: 38000 Da (x * 38000, mature protein, deduced from gene sequence) [Kozhemyako 2004]
pH optimum in Pseudocardium sachalinense: 5.6 [Shchipunov 2006]; 5.2 (assay at) [Dubrovskaya 2018]
Temperature optimum in Pseudocardium sachalinense: 50 °C [Shchipunov 2006]; 37 °C (assay at) [Dubrovskaya 2018]
pI in Pseudocardium sachalinense: 7 (deduced from gene sequence) [Kozhemyako 2004]
Natural substrates and products in Paenibacillus sp. CCRC 17245: the catalytic module has an inhibitory effect on the growth of Candida albicans and Rhizoctonia solani. The presence of the carbohydrate-binding module and the analogue of coagulation factor Fa5/8C enhance the inhibitory effect [Cheng 2009a]; laminarin + H2O -> ? [Cheng 2009b]
Substrates and products in Paenibacillus sp. CCRC 17245: avicel + H2O -> ? [Cheng 2009a]; barley beta-glucan + H2O -> ? [Cheng 2009a]; curdlan + H2O -> ? [Cheng 2009a]; laminarin + H2O -> laminaritriose (preferred substrate; product: main product) [Cheng 2009a]; lichenan + H2O -> ? [Cheng 2009a, Cheng 2009b]; the catalytic module specifically hydrolyzes beta-1,3- and beta-1,3-1,4-glucan. The catalytic module has an inhibitory effect on the growth of Candida albicans and Rhizoctonia solani. The presence of the carbohydrate-binding module and the analogue of coagulation factor Fa5/8C enhance the inhibitory effect [Cheng 2009a]; pachyman + H2O -> ? [Cheng 2009a]; zymosan A + H2O -> ? [Cheng 2009a]; avicel + H2O -> ? (i.e. microcrystalline cellulose) [Cheng 2009b]; chitin + H2O -> ? [Cheng 2009b]
Variants in Paenibacillus sp. CCRC 17245: W1679A (site-directed mutagenesis, the mutation in the F5/8C module or DS domain decreases the protein affinity to laminarin) [Cheng 2009b]; W1688A (site-directed mutagenesis, the mutation in the F5/8C module or DS domain decreases the protein affinity to laminarin) [Cheng 2009b]; W1729A (site-directed mutagenesis, mutation in the F5/8C module or DS domain, the mutant domain forms inclusion bodies upon expression in Escherichia coli) [Cheng 2009b]; Y1714A (site-directed mutagenesis, the mutation in the F5/8C module or DS domain decreases the protein affinity to laminarin) [Cheng 2009b]; Y1768A (site-directed mutagenesis, the mutation in the F5/8C module or DS domain decreases the protein affinity to laminarin) [Cheng 2009b]
Subunits in Paenibacillus sp. CCRC 17245: putative functional units of the single protein strain include, from N to C terminus, a leader peptide, three repeats of the S-layer homologous module, a catalytic module of glycoside hydrolase family 16, four repeats of the carbohydrate-binding module of family CBM_4_9, and an analogue of coagulation factor Fa5/8C [Cheng 2009a]; the beta-1,3-glucanase LamA is highly modular, containing a signal sequence, three repeats of the S-layer homologous module, a segment with unknown function, a catalytic module of glycoside hydrolase family 16, GH16, four repeats of CBM4 family, and a F5/8C module representing a discoidin domain, DS domain, from N- to C-terminus. The recombinant isolated purified His-tagged DS domain forms dimers [Cheng 2009b]
pH optimum in Paenibacillus sp. CCRC 17245: 5.5-6 (catalytic module) [Cheng 2009a]; 5.8 (assay at) [Cheng 2009b]
Temperature optimum in Paenibacillus sp. CCRC 17245: 40 °C (catalytic module) [Cheng 2009a]; 37 °C (assay at) [Cheng 2009b]
Thermal stability in Paenibacillus sp. CCRC 17245: melting temperatures of wild-type and mutant DS domains between 52.3°C and 58.3°C [Cheng 2009b]
Cloning in Paenibacillus sp. CCRC 17245: expression of the isolated wild-type and mutant LamA discoidin domains as soluble His-tagged proteins in Escherichia coli strain BL21(DE3) [Cheng 2009b]
Purification in Paenibacillus sp. CCRC 17245: recombinant His-tagged wild-type and mutant LamA discoidin domains from Escherichia coli strain BL21(DE3) by nickel affinity chromatography and gel filtration [Cheng 2009b]
Natural substrates and products in Arthrobacter sp.: cell wall glucan + H2O -> reducing sugar + ? (from yeast) [Doi 1986]
Substrates and products in Arthrobacter sp.: curdlan + H2O -> ? [Pang 2004]; laminariheptaose + H2O -> ? [Pang 2004]; laminarihexaose + H2O -> ? [Pang 2004]; laminarin + H2O -> ? [Pang 2004]; laminaripentaose + H2O -> ? [Pang 2004]; laminaritetraose + H2O -> ? [Pang 2004]; lichenan + H2O -> ? [Pang 2004]; laminarin + H2O -> D-glucose + ? [Okazaki 2007]
KM in Arthrobacter sp.: 0.066 mM for Laminariheptaose [Pang 2004]; 0.067 mM for Laminarihexaose [Pang 2004]; 0.11 mM for Laminaripentaose [Pang 2004]; 0.12 mM for laminaritetraose [Pang 2004]; 0.16 mM for Laminarin [Pang 2004]
Post-translational modification in Arthrobacter sp.: no glycoprotein (very small or no carbohydrate content) [Pang 2004]
Subunits in Arthrobacter sp.: monomer (1 * 32500, SDS-PAGE) [Pang 2004]
Molecular weight in Arthrobacter sp.: 55000 Da (SDS-PAGE) [Doi 1986]; 32500 Da (gel filtration) [Pang 2004]; 79760 Da (calculated from amino acid sequence) [Okazaki 2007]
pH optimum in Arthrobacter sp.: 6.5 [Pang 2004]
Temperature optimum in Arthrobacter sp.: 55 °C [Pang 2004]
pH stability in Arthrobacter sp.: 5-8 [Pang 2004]
Thermal stability in Arthrobacter sp.: 50 °C (rapid loss of activity above) [Pang 2004]
Cloning in Arthrobacter sp.: expression in Escherichia coli [Doi 1986]
Purification in Arthrobacter sp.: overexpressed enzyme, partial [Doi 1986]
Reaction and mechanism in Tenebrio molitor: laminariheptaose + 3 H2O = laminaritriose + 2 laminaribiose (the enzyme is an endoglucanase that hydrolyzes beta-1,3-glucans as laminarin and yeast beta-1,3-1,6-glucan, but is inactive toward other polysaccharides, e.g. unbranched beta-1,3-glucans or mixed beta-1,3-1,4-glucan from cereals, or disaccharides. TLam has two ionizable groups involved in catalysis, and His, Tyr and Arg residues plus a divalent ion at the active site. A Cys residue important for TLam activity is exposed after laminarin binding. Residues E174, E179, H204, Y304, R127 and R181 at the active site of the enzyme are important for TLam activity) [Genta 2009]
Natural substrates and products in Tenebrio molitor: the enzyme is an endoglucanase that hydrolyzes beta-1,3-glucans as laminarin and yeast beta-1,3-1,6-glucan, but is inactive toward other polysaccharides, e.g. unbranched beta-1,3-glucans or mixed beta-1,3-1,4-glucan from cereals, or disaccharides [Genta 2009]
Substrates and products in Tenebrio molitor: avicel + H2O -> ? (microcrystalline cellulose) [Genta 2009]; beta-1,3-1,4-glucan + H2O -> ? (substrate from Hordeum vulgare, substrate of EC 3.2.1.6, endo-1,3(4)-beta-glucanase) [Genta 2009]; carboxymethylcellulose + H2O -> ? [Genta 2009]; laminarin + H2O -> ? (substrate from Laminaria digitata) [Genta 2009]; lichenan + H2O -> ? (substrate from Cetraria islandica) [Genta 2009]; pachyman + H2O -> ? (substrate from Poria cocos) [Genta 2009]
Inhibitors (-) in Tenebrio molitor: the enzyme is not inhibited by high substrate concentrations [Genta 2009]
KM in Tenebrio molitor: kinetics, overview [Genta 2009]
kcat in Tenebrio molitor: 1.4 s-1 for Laminarin (pH 6.0, 30°C) [Genta 2009]
Specific activity in Tenebrio molitor: 4.4 µmol/min/mg (purified native enzyme) [Genta 2009]
Localisation in Tenebrio molitor: soluble [Genta 2009]
Source tissue in Tenebrio molitor: gut [Genta 2009]; larva [Genta 2009]
Subunits in Tenebrio molitor: x * 50000, SDS-PAGE, x * 40117, sequence calculation [Genta 2009]; homology model of the TLam structure, overview [Genta 2009]
Molecular weight in Tenebrio molitor: 40117 Da (x * 50000, SDS-PAGE, x * 40117, sequence calculation) [Genta 2009]; 50000 Da (x * 50000, SDS-PAGE, x * 40117, sequence calculation) [Genta 2009]
pH optimum in Tenebrio molitor: 6 [Genta 2009]
pH range in Tenebrio molitor: pH effects on native and chemically modified enzyme, profiles, overview [Genta 2009]
Temperature optimum in Tenebrio molitor: 30 °C (assay at) [Genta 2009]
pI in Tenebrio molitor: 4.33 (TLam, sequence calculation) [Genta 2009]
Cloning in Tenebrio molitor: TLam DNA and amino acid sequence determination and analysis, phylogenetic analysisand tree [Genta 2009]
Purification in Tenebrio molitor: native enzyme 113fold from midgut to homogeneity by anion exchange and hydrophobic interaction chromatography, and gel filtration [Genta 2009]
Substrates and products in Thermotoga maritima: laminarin + H2O -> laminaritriose + ? (the mutant enzyme W203F fused to 1,3-beta-D-glucanase catalytic domain shows a 3.6fold increase in specific activity against laminarin as compared with the 1,3-beta-D-glucanase catalytic domain alone with laminaritriose as the major product; product: major product) [Liu 2012]; lichenan + H2O -> ? [Liu 2012]; laminarin + H2O -> ? [Li 2017]
KM in Thermotoga maritima: 8.3 mg/ml with lichenan and 1.3 mg/ml with laminarin, pH 6.0-7.0, 45°C, wild-type catalytic enzyme domain, kinetic properties of mutant hybrid glucanases, overview [Liu 2012]
kcat in Thermotoga maritima: 38 s-1 for lichenan (pH 6.0-7.0, 45°C, wild-type catalytic enzyme domain) [Liu 2012]; 109 s-1 for Laminarin (pH 6.0-7.0, 45°C, wild-type catalytic enzyme domain) [Liu 2012]
Function in Thermotoga maritima: evolution (the thermostable laminarinase is composed of a GH family 16 catalytic domain flanked by two family 4 carbohydrate-binding modules (CBM4-1 and CBM4-2) at each terminus) [Liu 2012]; physiological function (fibrolytic enzyme which plays an important role in the hydrolysis of polysaccharide components. It hydrolyzes internal beta-1,3-glycosidic linkages in beta-1,3-glucans, which form the main component of the cell wall in yeasts and filamentous fungi and the major structural and storage polysaccharide in marine macroalgae such as Laminaria saccharina) [Liu 2012]
Variants in Thermotoga maritima: engineering of dual-functional hybrid glucanases from a truncated and mutated 1,3-1,4-beta-D-glucanase gene TFsW203F from Fibrobacter succinogenes, and a 1,3-beta-D-glucanase gene TmLam from hyperthermophilic Thermotoga maritima used as target enzymes, by ligating substrate-binding domains (TmB1 and TmB2) and the catalytic domain (TmLamCD) of TmLam to the N- or C-terminus of TFsW203F to create four hybrid enzymes, TmB1-TFsW203F, TFsW203F-TmB2, TmB1-TFsW203F-TmB2 and TFsW203F-TmLamCD, creation of desirable hybrid enzymes with economic benefits for industrial applications. Improved thermal tolerance of the hybrid enzyme TFsW203FTmLamCD, fluorescence and circular dichroism spectrometric analyses, overview. Kinetic properties of mutant hybrid glucanases [Liu 2012]
Subunits in Thermotoga maritima: x * 29000, SDS-PAGE [Li 2017]
pH optimum in Thermotoga maritima: 6-8 [Liu 2012]; 8 [Li 2017]
pH range in Thermotoga maritima: 7-8.5 (the enzyme retains 85% of its maximal activity between pH 7.0 and 8.5. There is a sharp decrease in activity below pH 7.0 and the enzyme becomes almost inactive below pH 5.5) [Li 2017]
Temperature optimum in Thermotoga maritima: 95 °C [Liu 2012]; 70 °C [Li 2017]
Temperature range in Thermotoga maritima: 40-90 °C (the recombinant enzyme possesses a stable activity in the range of 40°C to 80°C. At 80°C and 90°C, the enzyme shows 92% and 37% of its maximum activity, respectively) [Li 2017]
Thermal stability in Thermotoga maritima: 30-90 °C (temperature effects on wild-type and mutant hybrid enzymes, overview) [Liu 2012]; 80-100 °C (at 80°C and 90°C, the enzyme shows a half-life of 40 min and 20 min, respectively. When the temperature reaches 100°C, the enzyme is rapidly deactivated, with a half-life of less than 5 min) [Li 2017]
Cloning in Thermotoga maritima: gene TmLam, expression of His-tagged wild-type and mutant enzymes in Escherichia coli strain BL21(DE3) [Liu 2012]; expressed in Synechococcus sp. PCC 7002 [Li 2017]
Purification in Thermotoga maritima: recombinant His-tagged wild-type and mutant enzymes from Escherichia coli strain BL21(DE3) by ncikel affiniyt chromatography [Liu 2012]
Substrates and products in Formosa algae: carboxymethyl-pachyman + H2O -> ? (1.7% activity compared to laminarin) [Kusaykin 2017]; laminarin + H2O -> ? (100% activity) [Kusaykin 2017]; laminarin + H2O -> laminaritrisaccharides + laminaritetrasaccharides (laminarin from Saccharina cichorioides with molecular weight of 3.5 kDa) [Kusaykin 2017]; lichenan + H2O -> ? (1.1% activity compared to laminarin) [Kusaykin 2017]; enzyme catalyzes transfer of the glyconic part of a substrate molecule on methyl-beta-D-xylopyranoside, glycerol and methyl-alpha-D-glucopyranoside. Low activity on yeast glucan, no substrates: pachyman and aubasidan, pustulan, pullulan, amylopectin, and carboxymethylcellulose [Kusaykin 2017]; the enzyme catalyzes transfer of glyconic part of substrate molecule on methyl-beta-D-xylopyranoside, glycerol and methyl-alpha-D-glucopyranoside [Kusaykin 2017]; the enzyme has no ability to degrade pachiman, aubasidan, pustulan, pullulan, amylopectin, and carboxymethyl-cellulose [Kusaykin 2017]; periodate-oxidized laminarin + H2O -> ? [Kusaykin 2017]; periodate-oxidized laminarin + H2O -> ? (98% activity compared to laminarin) [Kusaykin 2017]
KM in Formosa algae: 0.388 mM for Laminarin (at pH 5.4 and 37°C) [Kusaykin 2017]; 0.39 mM for Laminarin (pH 6.0, 37°C) [Kusaykin 2017]
Specific activity in Formosa algae: 24 µmol/min/mg (pH 6.0 37°C) [Kusaykin 2017]
Subunits in Formosa algae: x * 61000, SDS-PAGE [Kusaykin 2017]
pH optimum in Formosa algae: 5.5 [Kusaykin 2017]; 5.5-6 [Kusaykin 2017]
pH range in Formosa algae: 4-8 (the enzyme shows more than 60% activity between pH 4.0 and 8.0) [Kusaykin 2017]
Temperature optimum in Formosa algae: 45 °C [Kusaykin 2017]
Temperature range in Formosa algae: 35-50 °C (the enzyme shows about 50% activity at 30°C, about 60% activity at 35°C, about 80% activity at 40°C, 100% activity at 45°C, about 30% activity at 50°C, and no activity at 55°C and above) [Kusaykin 2017]
Thermal stability in Formosa algae: 45 °C (half-life 20 min) [Kusaykin 2017]; 45-55 °C (the half-life period at 45°C is 20 min, and complete inactivation happens at 55°C within 10 min) [Kusaykin 2017]; 55 °C (10 min, complete loss of activity) [Kusaykin 2017]
Stability in Formosa algae: 62% of activity is retained at 2.0 M NaCl [Kusaykin 2017]
Cloning in Formosa algae: expressed in Escherichia coli Rosetta (DE3) cells [Kusaykin 2017]; expression in Escherichia coli [Kusaykin 2017]
Purification in Formosa algae: DEAE-cellulose column chromatography, Ni-NTA agarose column chromatography, and Sephacryl S-100 gel filtration [Kusaykin 2017]
Natural substrates and products in Porodisculus pendulus: pendulan + H2O -> reducing sugar + ? (acts in random fashion, reaction product with high molecular weight, major role in decreasing the molecular weight of pendulan during fermentation) [Iwamuro 1985]
Substrates and products in Porodisculus pendulus: 3-O-beta-D-Glc-D-Glc-D-Glc-D-Glc + H2O -> ? (end-product laminaribiose, no glucose release) [Iwamuro 1985]; 3-O-beta-D-Glc-D-Glc-D-Glc-D-Glc + H2O -> ? (laminaritetraose) [Iwamuro 1985]; 3-O-beta-D-Glc-D-Glc-D-Glc-D-Glc-D-Glc + H2O -> ? (end-products laminaritriose and laminaribiose, no glucose release) [Iwamuro 1985]; 3-O-beta-D-Glc-D-Glc-D-Glc-D-Glc-D-Glc + H2O -> ? (laminaripentaose) [Iwamuro 1985]; 3-O-beta-D-Glc-D-Glc-D-Glc-D-Glc-D-Glc-D-Glc + H2O -> ? (main product laminaritriose, small amounts laminaritriose and laminaribiose, no glucose release) [Iwamuro 1985]; 3-O-beta-D-Glc-D-Glc-D-Glc-D-Glc-D-Glc-D-Glc + H2O -> ? (laminarihexaose) [Iwamuro 1985]; curdlan + H2O -> ? [Iwamuro 1985]; laminarin + H2O -> D-glucose + ? [Iwamuro 1985]; schizophyllan + H2O -> ? (low activity) [Iwamuro 1985]
Inhibitors (-) in Porodisculus pendulus: Cu2+ (inhibition at 1 mM) [Iwamuro 1985]; Hg2+ (marked inhibition at 1 mM) [Iwamuro 1985]; Pb2+ (inhibition at 1 mM) [Iwamuro 1985]
KM in Porodisculus pendulus: for Laminarin (value in mg/ml) [Iwamuro 1985]; for Laminarin (3.04) [Iwamuro 1985]
Specific activity in Porodisculus pendulus: 70.8 µmol/min/mg [Iwamuro 1985]
Localisation in Porodisculus pendulus: extracellular [Iwamuro 1985]
Source tissue in Porodisculus pendulus: culture filtrate [Iwamuro 1985]
Subunits in Porodisculus pendulus: monomer (1 * 42000-43000, SDS-PAGE, gel filtration) [Iwamuro 1985]
Molecular weight in Porodisculus pendulus: 42000-43000 Da (SDS-PAGE, gel filtration) [Iwamuro 1985]
pH optimum in Porodisculus pendulus: 5 [Iwamuro 1985]
Temperature optimum in Porodisculus pendulus: 50 °C [Iwamuro 1985]
pH stability in Porodisculus pendulus: 5.5-7.3 (stable within) [Iwamuro 1985]
Thermal stability in Porodisculus pendulus: 45 °C (stable below) [Iwamuro 1985]
Purification in Porodisculus pendulus: to homogeneity, 5step chromatography [Iwamuro 1985]
Natural substrates and products in Oryza sativa: OsGlu1 may act in the defense response to pathogen attack [Hwang 2007]
Substrates and products in Oryza sativa: (1-3:1-4)-beta-D-glucan + H2O -> ? (very low activity) [Akiyama 1997]; (1-3:1-4)-beta-D-glucan + H2O -> ? (lichenan) [Akiyama 1997]; curdlan + H2O -> ? (from Alcaligenes faecalis) [Akiyama 1997]; curdlan + H2O -> ? (insoluble reduced 1,3-beta-glucan) [Akiyama 1997]; laminarin + H2O -> D-glucose + ? (from Laminaria digitata, lower rates are from Laminaria hyperborea and Eisenia bicyclis, best substrates are unbranched (1-3)-beta-D-glucans) [Akiyama 1997]; O-carboxymethyl-(1,3:1,6)-beta-D-glucan + H2O -> ? (from yeast, low activity) [Akiyama 1997]; O-carboxymethyl-pachyman + H2O -> ? (unbranched (1-3)-beta-glucan from Poria cocos) [Akiyama 1997]; schizophyllan + H2O -> ? (from Schizophyllum commune, low activity) [Akiyama 1997]
KM in Oryza sativa: 0.04 mM for Laminarin [Akiyama 1997]
Specific activity in Oryza sativa: 500 µmol/min/mg [Akiyama 1997]
Source tissue in Oryza sativa: seed coat [Akiyama 1997]; flower (of 4-month-old rice plant. EXoressin of OsGlu1 is strongly induced by H2O2 and senescence) [Hwang 2007]; root (of 4-month-old rice plant) [Hwang 2007]
Subunits in Oryza sativa: monomer (1 * 29000, SDS-PAGE, gel filtration) [Akiyama 1997]
Molecular weight in Oryza sativa: 29000 Da (SDS-PAGE, gel filtration) [Akiyama 1997]
pH optimum in Oryza sativa: 5 [Akiyama 1997]
Temperature optimum in Oryza sativa: 60 °C [Akiyama 1997]
pH stability in Oryza sativa: 3.5-6 (rapid inactivation below and above) [Akiyama 1997]
Thermal stability in Oryza sativa: 60-70 °C (activity rapidly lost) [Akiyama 1997]
Purification in Oryza sativa: to homogeneity, 4step chromatography [Akiyama 1997]
Substrates and products in Nicotiana glutinosa: laminarin + H2O -> D-glucose + ? [Hoj 1989, Moore 1972a, Moore 1972b]; (1-3:1-4)-beta-D-glucan + H2O -> ? (from cereals, limited action, due to action at few consecutive beta-1,3-linked glucose residues) [Moore 1972a]; 3-O-beta-D-Glc-D-Glc-D-Glc-D-Glc + H2O -> ? (low activity) [Moore 1972a]; 3-O-beta-D-Glc-D-Glc-D-Glc-D-Glc + H2O -> ? (laminaritetraose) [Moore 1972a]; 3-O-beta-D-Glc-D-Glc-D-Glc-D-Glc-D-Glc + H2O -> ? (low activity) [Moore 1972a]; 3-O-beta-D-Glc-D-Glc-D-Glc-D-Glc-D-Glc + H2O -> ? (laminaripentaose) [Moore 1972a]; O-carboxymethyl-pachyman + H2O -> ? (rate of hydrolysis decreases as degree of substitutions increases, requirement for three unsubstituted beta-1,3-glycosyl residues) [Moore 1972a]; O-carboxymethyl-pachyman + H2O -> ? [Moore 1972b]
Inhibitors (-) in Nicotiana glutinosa: (2,3)-epoxypropyl beta-D-laminaribiose (number of glucosyl residues in the inhibitor affects aglycon chain length specificity and correct positioning of the substrate at the active site) [Hoj 1989]; 2-Hydroxy-5-nitrobenzylbromide (inhibition at 10 mM) [Moore 1972a]; carbodiimide (inhibition at 100 mM) [Moore 1972a]; Cu2+ (inhibition at 20 mM) [Moore 1972a]; Hg2+ (inhibition at 0.2 mM) [Moore 1972a]; Iodine (inhibition at 2 mM) [Moore 1972a]; Lespedeza cuneata cellulase inhibitor (inhibition at 0.2 mg/ml) [Moore 1972a]; N-Acetylimidazole (inhibition at 23 mM) [Moore 1972a]; N-bromosuccinimide (inhibition at 5 mM) [Moore 1972a]; Phenylmercurinitrate (inhibition at 2 mM) [Moore 1972a]
KM in Nicotiana glutinosa: 0.13 mM for O-carboxymethyl-pachyman [Moore 1972b]
Source tissue in Nicotiana glutinosa: leaf [Moore 1972b]
Molecular weight in Nicotiana glutinosa: 45000 Da (gel filtration) [Moore 1972b]
pH optimum in Nicotiana glutinosa: 5 [Moore 1972b]
Thermal stability in Nicotiana glutinosa: 65 °C (complete inactivation) [Moore 1972b]
Purification in Nicotiana glutinosa: to homogeneity, chromatography, isoelectric focusing [Moore 1972b]
Substrates and products in Rhizopus microsporus var. chinensis: beta-glucan + H2O -> ? (low activity) [Yamamoto 1975]; beta-glucan + H2O -> ? (from yeast) [Yamamoto 1975]; laminarin + H2O -> D-glucose + ? [Yamamoto 1975]; pachyman + H2O -> ? (low activity) [Yamamoto 1975]
Metals and ions in Rhizopus microsporus var. chinensis: Mn2+ (224% activation at 1 mM) [Yamamoto 1975]
Inhibitors (-) in Rhizopus microsporus var. chinensis: AgNO3 (complete inhibition at 1 mM) [Yamamoto 1975]; Ca2+ (slight inhibition at 1 mM) [Yamamoto 1975]; Co2+ (slight inhibition at 1 mM) [Yamamoto 1975]; Cr2(SO4)3 (36% inhibition at 1 mM) [Yamamoto 1975]; Cu2+ (55% inhibition at 1 mM) [Yamamoto 1975]; Hg2+ (marked inhibition at 1 mM) [Yamamoto 1975]; KBr (slight inhibition at 1 mM) [Yamamoto 1975]; Mg2+ (slight inhibition at 1 mM) [Yamamoto 1975]; Na2WO4 (36% inhibition at 1 mM) [Yamamoto 1975]; NaAsO2 (39% inhibition at 1 mM) [Yamamoto 1975]; Pb2+ (45% inhibition at 1 mM) [Yamamoto 1975]; Sn2+ (25% inhibition at 1 mM) [Yamamoto 1975]; Zn2+ (59% inhibition at 1 mM) [Yamamoto 1975]
KM in Rhizopus microsporus var. chinensis: for Laminarin (value in mg/ml) [Yamamoto 1975]; for Laminarin (3.4) [Yamamoto 1975]
Specific activity in Rhizopus microsporus var. chinensis: 4800 µmol/min/mg [Yamamoto 1975]
Localisation in Rhizopus microsporus var. chinensis: extracellular [Yamamoto 1975]
Source tissue in Rhizopus microsporus var. chinensis: culture filtrate [Yamamoto 1975]
Molecular weight in Rhizopus microsporus var. chinensis: 23000 Da (gel filtration) [Yamamoto 1975]
Purification in Rhizopus microsporus var. chinensis: in crystalline form [Yamamoto 1975]
Substrates and products in Schizophyllum commune: (1-3:1-4)-beta-D-glucan + H2O -> ? (lichenan) [Prokop 1994]; laminarin + H2O -> D-glucose + ? (product distribution consistent of 20% laminaribiose, 30% laminaritriose and 50% higher oligosaccharides) [Prokop 1994]; periodate-oxidized laminarin + H2O -> ? [Prokop 1994]; schizophyllan + H2O -> ? (from Schizophyllum commune, low activity) [Prokop 1994]; schizophyllan + H2O -> ? [He 2018]
Inhibitors (-) in Schizophyllum commune: Cu2+ (reduced activity to 41% and 50% at 1 and 5 mM) [Prokop 1994]; Hg2+ (complete inhibition at 1 mM) [Prokop 1994]
KM in Schizophyllum commune: for Laminarin (value in mg/ml) [Prokop 1994]; for Laminarin (0.28) [Prokop 1994]
Specific activity in Schizophyllum commune: 139.4 µmol/min/mg [Prokop 1994]; 0.34 U/ml of beta-1,3-glucanase activity in strain GIM5.43 [He 2018]
Localisation in Schizophyllum commune: extracellular [Prokop 1994]
Source tissue in Schizophyllum commune: culture filtrate [Prokop 1994]; optimization of culture conditions, batch feeding strategy, 142.86% increased enzyme activity in strain GIM5.43 with optimized culture conditions [He 2018]
Molecular weight in Schizophyllum commune: 35500 Da (SDS-PAGE, gel filtration) [Prokop 1994]
pH optimum in Schizophyllum commune: 5.5 [Prokop 1994]
Temperature optimum in Schizophyllum commune: 50 °C [Prokop 1994]
pH stability in Schizophyllum commune: 5.5-7 (stable within during 16 h) [Prokop 1994]
Thermal stability in Schizophyllum commune: 50 °C (fully active up to for 1 h) [Prokop 1994]
Purification in Schizophyllum commune: to homogeneity, 3step chromatography [Prokop 1994]
Application in Schizophyllum commune: synthesis (the enzyme in Schizophyllum commune strain GIM5-43 is used for partial schizophyllan cleavage to achieve a moderate molecular weight and better solubility of schizophyllan) [He 2018]

Enzyme: EC 3.2.1.39: glucan endo-1,3-beta-D-glucosidase.
Protein in Pseudocardium sachalinense: studied in [Sova 2003, Shchipunov 2006]; Q7Z0T2 [Kozhemyako 2004]; Q7Z0T2 (i.e. Pseudocardium sachalinense) [Dubrovskaya 2018]
Names used in Pseudocardium sachalinense: endo-1,3-beta-D-glucanase [Shchipunov 2006]; glucanase LIV [Shchipunov 2006]; laminarinase [Shchipunov 2006]; beta-1,3-glucanase [Dubrovskaya 2018]; endo-beta-1,3-D-glucanase [Dubrovskaya 2018]; SpsLamIV [Dubrovskaya 2018]
Protein in Paenibacillus sp. CCRC 17245: lamA (Q000P7) [Cheng 2009a]; lamA (Q000P7) (gene lamA) [Cheng 2009b]
Names used in Paenibacillus sp. CCRC 17245: LamA [Cheng 2009a, Cheng 2009b]; beta-1,3-glucanase [Cheng 2009b]; LamA contains a catalytic module of the glycoside hydrolase family 16, GH16 [Cheng 2009b]
Protein in Arthrobacter sp.: studied in [Doi 1986, Pang 2004]; gluA (A4PHQ5) [Okazaki 2007]
Names used in Arthrobacter sp.: beta-(1-3)-glucanase [Doi 1986]; endo-beta-1,3-glucanase [Okazaki 2007]; GluA [Okazaki 2007]
Protein in Tenebrio molitor: C6GFH7 [Genta 2009]
Names used in Tenebrio molitor: beta-1,3-glucanase [Genta 2009]; laminarinase [Genta 2009]; the enzyme belongs to glycoside hydrolase family 16 [Genta 2009]; TLam [Genta 2009]
Protein in Thermotoga maritima: gene TmLam [Liu 2012]; TM_0024 (Q9WXN1) [Li 2017]
Names used in Thermotoga maritima: 1,3-beta-D-glucanase [Liu 2012]; laminarinase [Liu 2012, Li 2017]; TmLam [Liu 2012]; endo-beta-1,3-glucanase [Li 2017]; LamA [Li 2017]
Protein in Formosa algae: A0A0B5GQL6 [Kusaykin 2017]
Names used in Formosa algae: endo-1,3-beta-D-glucanase [Kusaykin 2017]; Gfa [Kusaykin 2017]
Protein in Porodisculus pendulus: studied in [Iwamuro 1985]
Names used in Porodisculus pendulus: endo-beta-1,3-glucanase [Iwamuro 1985]
Protein in Oryza sativa: studied in [Akiyama 1997]; Q9SXY6, Q9SXY8 (Q9SXY6: L. cv. Jinheung; Q9SXY8: fragment; L. cv. Jinheung) [Hwang 2007]
Names used in Oryza sativa: (1-3)-beta-D-glucan endohydrolase [Akiyama 1997]; OsGlu1 [Hwang 2007]; OsGlu2 [Hwang 2007]
Protein in Nicotiana glutinosa: studied in [Hoj 1989, Moore 1972a, Moore 1972b]
Names used in Nicotiana glutinosa: beta-1,3-glucan hydrolase [Moore 1972a, Moore 1972b]
Protein in Rhizopus microsporus var. chinensis: studied in [Yamamoto 1975]
Protein in Schizophyllum commune: defective in exo-beta-1,3-glucanase formation [Prokop 1994]; studied in [He 2018]
Names used in Schizophyllum commune: endo-beta-1,3-glucanase [Prokop 1994]; beta-1,3-glucanase [He 2018]

References:
[Akiyama 1997] Akiyama, T.; Shibuya, N.; Hrmova, M.; Fincher, G.B. Purification and characterization of a (1-3)-beta-D-glucan endohydrolase from rice (Oryza sativa) bran (1997), Carbohydr. Res., 297, 365-374.
[Prokop 1994] Prokop, A.; Rapp, P.; Wagner, F. Production, purification, and characterization of an extracellular endo-beta-1,3-glucanase from a monokaryon of Schizophyllum commune ATCC 38548 defective in exo-beta-1,3-glucanase formation (1994), Can. J. Microbiol., 40, 18-23.
[Hoj 1989] Hoj, P.B.; Rodriguez, E.B.; Stick, R.V.; Stone, B.A. Differences in active site structure in a family of beta-glucan endohydrolases deduced from the kinetics of inactivation by epoxyalkyl beta-oligoglucosides (1989), J. Biol. Chem., 264, 4939-4947.
[Doi 1986] Doi, K.; Doi, A. Cloning and expression in Escherichia coli of the gene for an Arthrobacter beta-(1-3)-glucanase (1986), J. Bacteriol., 168, 1272-1276.
[Iwamuro 1985] Iwamuro, Y.; Aoki, M.; Mikami, Y. Purification and some properties of an endo-beta-1,3-glucanase from Porodisculus pendulus (1985), J. Ferment. Technol., 63, 61-66.
[Yamamoto 1975] Yamamoto, S.; Nagasaki, S. Purification, crystallization, and properties of an endo beta-1,3-glucanase from Rhizopus chinensis R-69 (1975), Agric. Biol. Chem., 39, 2163-2169.
[Moore 1972a] Moore, A.E.; Stone, B.A. A beta-1,3-glucan hydrolase from Nicotiana glutinosa. II. Specificity, action pattern and inhibitor studies (1972), Biochim. Biophys. Acta, 258, 248-264.
[Moore 1972b] Moore, A.E.; Stone, B.A. A beta-1,3-glucan hydrolase from Nicotiana glutinosa. I. Extraction, purification and physical properties (1972), Biochim. Biophys. Acta, 258, 238-247.
[Sova 2003] Sova, V.V.; Shirokova, N.I.; Kusaykin, M.I.; Scobun, A.S.; Elyakova, L.A.; Zvyagintseva, T.N. beta-1,3-Glucanase from unfertilized eggs of the sea urchin Strongylocentrotus intermedius. Comparison with beta-1,3-glucanases of marine and terrestrial mollusks (2003), Biochemistry (Moscow), 68, 529-533.
[Kozhemyako 2004] Kozhemyako, V.B.; Rebrikov, D.V.; Lukyanov, S.A.; Bogdanova, E.A.; Marin, A.; Mazur, A.K.; Kovalchuk, S.N.; Agafonova, E.V.; Sova, V.V.; Elyakova, L.A.; Rasskazov, V.A. Molecular cloning and characterization of an endo-1,3-beta-D-glucanase from the mollusk Spisula sachalinensis (2004), Comp. Biochem. Physiol. B, 137B, 169-178.
[Pang 2004] Pang, Z.; Otaka, K.; Suzuki, Y.; Goto, K.; Ohnishi, M. Purification and characterization of an endo-1,3-beta-glucanase from Arthrobacter sp (2004), J. Biol. Macromol., 4, 57-66.
[Okazaki 2007] Okazaki, K.; Nishimura, N.; Matsuoka, F.; Hayakawa, S. Cloning and characterization of the gene encoding endo-beta-1,3-glucanase from Arthrobacter sp. NHB-10 (2007), Biosci. Biotechnol. Biochem., 71, 1568-1571.
[Shchipunov 2006] Shchipunov, Y.A.; Burtseva, Y.V.; Karpenko, T.Y.; Shevchenko, N.M.; Zvyagintseva, T.N. Highly efficient immobilization of endo-1,3-beta-D-glucanases (laminarinases) from marine mollusks in novel hybrid polysaccharide-silica nanocomposites with regulated composition (2006), J. Mol. Catal. B, 40, 16-23.
[Hwang 2007] Hwang, d.u.H.; Kim, S.T.; Kim, S.G.; Kang, K.Y. Comprehensive analysis of the expression of twenty-seven beta-1,3-glucanase genes in rice (Oryza sativa L.) (2007), Mol. Cells, 23, 207-214.
[Cheng 2009a] Cheng, Y.M.; Hong, T.Y.; Liu, C.C.; Meng, M. Cloning and functional characterization of a complex endo-beta-1,3-glucanase from Paenibacillus sp. (2009), Appl. Microbiol. Biotechnol., 81, 1051-1061.
[Genta 2009] Genta, F.A.; Bragatto, I.; Terra, W.R.; Ferreira, C. Purification, characterization and sequencing of the major beta-1,3-glucanase from the midgut of Tenebrio molitor larvae (2009), Insect Biochem. Mol. Biol., 39, 861-874.
[Cheng 2009b] Cheng, Y.; Hsieh, F.; Meng, M. Functional analysis of conserved aromatic amino acids in the discoidin domain of Paenibacillus beta-1,3-glucanase (2009), Microb. Cell Fact., 8, 62.
[Liu 2012] Liu, W.; Lin, Y.; Jeng, W.; Chen, J.; Wang, A.; Shyur, L. Engineering of dual-functional hybrid glucanases (2012), Protein Eng. Des. Sel., 25, 771-780.
[Li 2017] Li, D.; Yewalkar, S.; Bi, X.; Duff, S.; Posarac, D.; Wang, H.; Woodfin, L.; Hehemann, J.; Potter, S.; Nano, F. Heterologous expression of LamA gene encoded endo-beta-1,3-glucanase and CO2 fixation by bioengineered Synechococcus sp. PCC 7002 (2017), Front. Environ. Sci. Eng., 11, 9-9 .
[Kusaykin 2017] Kusaykin, M.I.; Belik, A.A.; Kovalchuk, S.N.; Dmitrenok, P.S.; Rasskazov, V.A.; Isakov, V.V.; Zvyagintseva, T.N. A new recombinant endo-1,3-beta-D-glucanase from the marine bacterium Formosa algae KMM 3553 enzyme characteristics and transglycosylation products analysis (2017), World J. Microbiol. Biotechnol., 33, 40 .
[He 2018] He, L.; Wu, L.; Zheng, B.; Hu, K.; Yan, S.; Jiang, Z. Effects of nitrogen source on schizophyllan and beta-1,3-glucanase produced by Schizophyllum commune (2018), Mod. Food Sci. Technol., 34, 77-82 .
[Dubrovskaya 2018] Dubrovskaya, Y.; Shubina, L.; Makarieva, T.; Bakunina, I. The effect of pentacyclic guanidine alkaloids from the marine sponge Monanchora pulchra Lambe, 1894 on the activity of natural beta-1,3-D-glucanase from the marine fungus Chaetomium indicum Corda, 1840 and the marine bivalve mollusk Spisula sachalinensis, S (2018), Russ. J. Mar. Biol., 44, 127-134 .